Organism: Homo sapiens

Receptors in cell-cell communication lists:
NRXN1 (Neurexin-1): listed by Baccin 2019 (via LIANA), CellTalkDB, Cellinker (via LIANA), EMBRACE (via LIANA), LIANA consensus, LRdb, NicheNet v2, OmniPath ligrecextra, Ramilowski 2015, connectomeDB2020, iTALK; secreted ligand; literature supported; PMID 8699246

Ligand: NXPH2
Protein name: Neurexophilin-2